Cyp2b10 (MGI:MGI:88598)
Organism: Mus musculus
Type: Gene Ontology causal activity model

Annotated activities:
- Cyp2b10 acts causally upstream of or within response to bacterium [PMID 23012479]